# Putative N-acetylglucosamine-6-phosphate deacetylase (gene AMDHD2, UniProt A7MBC0, BMDBP00938)

Organism: Bos taurus
Type: enzyme
EC: 3.5.1.25
General function: Carbohydrate transport and metabolism
Specific function: Hydrolyzes the N-glycolyl group from N-glycolylglucosamine 6-phosphate (GlcNGc-6-P) in the N-glycolylneuraminic acid (Neu5Gc) degradation pathway.

## Pathways
Amino Sugar Metabolism (SMP0087175); Amino-sugar metabolism; N-acetylneuraminate degradation

## Associated metabolites
Acetic acid; N-Acetyl-D-Glucosamine 6-Phosphate; Glucosamine 6-phosphate